Man1c1: innate immunity interactions
Curated in InnateDB. Organism: Mus musculus.

Tal1 interacts with Man1c1 (physical association; Man1c1 dna). chromatin immunoprecipitation assay, hematopoietic progenitor cell, hematopoietic cell line, PMID 19346495